MNXR170195: mycoredoxin

Reaction: [mycoredoxin]-L-cysteine (MNXM1090726) + arseno-mycothiol (MNXM3916) = [mycoredoxin]-S-mycothiol-L-cysteine (MNXM1090727) + arsenite (MNXM739272)
Not balanced or not checked.
Compounds:
- [mycoredoxin]-L-cysteine (MNXM1090726; rheaG:13766)
- arseno-mycothiol (MNXM3916; chebi:59655), C17H29AsN2O15S, charge -2, SMILES CC(=O)N[C@@H](CS[As](=O)([O-])[O-])C(=O)N[C@H]1[C@@H](O[C@@H]2[C@H](O)[C@H](O)[C@@H](O)[C@H](O)[C@H]2O)O[C@H](CO)[C@@H](O)[C@@H]1O
- [mycoredoxin]-S-mycothiol-L-cysteine (MNXM1090727; rheaG:13767)
- arsenite (MNXM739272; chebi:29242), H2AsO3, charge -1, SMILES [H]O[As]([O-])O[H]
EC numbers: 1.20.4.3 (mycoredoxin)

The same reaction in each source database:
- Rhea 54036: [mycoredoxin]-L-cysteine + arseno-mycothiol + H(+) = [mycoredoxin]-S-mycothiol-L-cysteine + arsenite
